Organism: Saccharomyces cerevisiae (strain YJM789) (Baker's yeast)

Sub-pathway: alpha-D-glucosamine 6-phosphate from D-fructose 6-phosphate
Step 1 of 1: Putative glutamine--fructose-6-phosphate aminotransferase [isomerizing], gene SCY_4254, UniProt A6ZME2, EC 2.6.1.16
  D-fructose 6-phosphate + L-glutamine = D-glucosamine 6-phosphate + L-glutamate [RHEA:13237]

Pathway: UDP-N-acetyl-alpha-D-glucosamine biosynthesis (nucleotide-sugar biosynthesis) in Saccharomyces cerevisiae (strain YJM789) (Baker's yeast).
